Organism: Saccharomyces cerevisiae S288C

Components:
- PPH3 (Serine/threonine-protein phosphatase 4 catalytic subunit, UniProt P32345)
- PSY4 (Serine/threonine-protein phosphatase 4 regulatory subunit 2, UniProt P38193)
- PSY2 (Serine/threonine-protein phosphatase 4 regulatory subunit 3, UniProt P40164)

EC: 3.1.3.16
Rhea reactions: RHEA:20629
Evidence: biological system reconstruction evidence based on inference from background scientific knowledge used in manual assertion (ECO:0005547)

Complex: Histone H2A phosphatase complex
Complex Portal accession: CPX-1846
Also called: HTP-C

Dephosphorylates gammaH2AX, a required step in efficient recovery from the DNA damage checkpoint following a double-strand break repair. The phosphatase appears to target gammaH2AX after its displacement from DNA.

Gene Ontology: protein phosphatase 4 complex (GO:0030289); phosphoprotein phosphatase activity (GO:0004721); protein serine/threonine phosphatase activity (GO:0004722); meiotic recombination checkpoint signaling (GO:0051598)